Stag1 (MGI:MGI:1098658)
GO-CAM causal activity model. Organism: Mus musculus.

Annotated activities:
- Stag1 has chromatin binding [direct assay: PMID 22415368]
- Stag1 has chromatin binding; input Pck1 [direct assay: PMID 22780989]
Other statements:
- Stag1 (located in chromatin) [direct assay: PMID 23920377]